MNXR112543: R09103

Reaction: 4,4'-Dihydroxybenzophenone (MNXM10142) = Bis(4-hydroxyphenyl)methanol (MNXM10825)
Not balanced or not checked.
Compounds:
- 4,4'-Dihydroxybenzophenone (MNXM10142; chebi:34365), C13H10O3, charge 0, SMILES O=C(C1=CC=C(O)C=C1)C1=CC=C(O)C=C1
- Bis(4-hydroxyphenyl)methanol (MNXM10825; chebi:81592), C13H12O3, charge 0, SMILES OC1=CC=C(C(O)C2=CC=C(O)C=C2)C=C1
EC numbers: 1.1.-.-

The same reaction in each source database:
- KEGG R09103: Bis(4-hydroxyphenyl)methanol <=> 4,4'-Dihydroxybenzophenone
- ModelSEED rxn15968 (R09103): Bis(4-hydroxyphenyl)methanol = 2 H+ + 4,4'-Dihydroxybenzophenone
